Organism: Mus musculus
Source: PhosphoSitePlus regulatory sites

Modified sites with a known effect (3):
- S98 phosphorylation: YDTDFRQsYEYHREN | function: protein degradation | PMID 20074525
- Y99 phosphorylation: DTDFRQSyEYHRENS | function: protein degradation | PMID 20074525
- T343 phosphorylation: HHSTIVStRHYRAPE | domain Pkinase | function: enzymatic activity, induced | PMID 20074525

Protein: Clk2 (CDC-like kinase 2)
Protein type: EC 2.7.12.1; KINASE; Kinase, protein; Protein kinase, CMGC; Protein kinase, dual-specificity (non-receptor)
UniProt: O35491
